The enzymes at the phosphoenolpyruvate-pyruvate-oxaloacetate node with the biosynthetic pathway of l-valine in C
l-Valine Production with Pyruvate Dehydrogenase Complex-Deficient Corynebacterium glutamicum . Bastian Blombach, et al. Appl Environ Microbiol. 2007 Apr;73(7):2079-2084. PMC1855657, F1

The enzymes at the phosphoenolpyruvate-pyruvate-oxaloacetate node with the biosynthetic pathway of l-valine in C. glutamicum. Abbreviations: PK, pyruvate kinase; PCx, pyruvate carboxylase; PEP, phosphoenolpyruvate; PEPCx, phosphoenolpyruvate carboxylase; PEPCk, phosphoenolpyruvate carboxykinase; AK, acetate kinase; PTA phosphotransacetylase; DHAD, dihydroxyacid dehydratase; CoA, coenzyme A; TCA, tricarboxylic acid.
